Curated chemical-gene interactions, Comparative Toxicogenomics Database
Organism: Mus musculus

Effects on cell and tissue processes:
- the compound results in increased positive regulation of neuron death, in Olivary Nucleus (PMID 27986589)

Compound: 3-acetylpyridine (MeSH C010835)
